# plant myosin class XI
KEGG ortholog K28914

Genes in model organisms:
* Arabidopsis thaliana (thale cress): XIB, XIA, XIC, MYA1, XIE, XIG, XIF, XID, XIJ, XIH, XI-I, XIK, MYA2
* Oryza sativa japonica (Japanese rice): 4325942, 4329608, 4330906, 4331144, 4334102, 4334867, 4339453, 4341074, 4348352, 4348547, 9271693
